ATP biosynthesis

Organisms with evidence: Escherichia coli K-12
Source: MetaCyc

Identifier: PWY-7980
Pathway class: Generation of Precursor Metabolites and Energy
Linked pathways: ATP -> adenosine deoxyribonucleotides de novo biosynthesis II; ADP -> adenosine ribonucleotides de novo biosynthesis
Expected taxonomic range: Eukaryota; Bacteria; Archaea

Reaction steps:
1. ADP + phosphate + 4 H+ [out] <=> ATP + H2O + 3 H+ (EC 7.1.2.2; ATPSYN-RXN)
   enzyme: ATP synthase [Escherichia coli], encoded by atpB (b3738) + atpF (b3736) + atpE (b3737) + atpD (b3732) + atpG (b3733) + atpA (b3734) + atpH (b3735) + atpC (b3731); cofactors: Mg2+; inhibited by citreoviridin, efrapeptin F, 4-chloro-7-nitrobenzofurazan, trans-resveratrol, fluoroaluminate, quercetin, N,N'-dicyclohexylcarbodiimide, aurovertin B

Genes (8): atpB, atpF, atpE, atpD, atpG, atpA, atpH, atpC
